Curated chemical-gene interactions, Comparative Toxicogenomics Database
Organism: Homo sapiens

Interactions in context:
- the compound inhibits the reaction [Cadmium results in decreased activity of SLC22A4 protein] (PMID 25490951)
- the compound inhibits the reaction [Mercury results in decreased activity of SLC22A4 protein] (PMID 25490951)
- the compound inhibits the reaction [methylmercuric chloride results in decreased activity of SLC22A4 protein] (PMID 25490951)
- the compound inhibits the reaction [Mercuric Chloride results in decreased activity of SLC25A20 protein] (PMID 25849418)
- the compound inhibits the reaction [methylmercuric chloride results in decreased activity of SLC25A20 protein] (PMID 25849418)

Compound: Dithioerythritol (MeSH D004226)
